Automatic matches of the figure's words to Homo sapiens gene names (unchecked): TNFSF14, ECT, MAPK1, MAPK3, MAPK11, MAPK12, MAPK13, MAPK14, MAPK8, MAPK9, MAPK10, EPHB2, GBA1, GBA1LP, GBA3, GRIN1, GRIN2A, GRIN2B, GRIN2C, GRIN2D, GRIN3A, GRIN3B

Caption: Schematic of secreted neuronal activity reporter (SNAR) assay. Human iPSC-derived neurons or primary neuron cultures are transduced with SNAR. Media samples are collected at multiple time points and luciferase activity is recorded after the addition of the Coelenterazine, the Gaussia luciferase substrate by a luminometer. SNAR is calcium dependent and predominantly induced by NMDA receptor activation. Voltage gated calcium channels (VGCC) as well as the Erk/MAPK pathway also contribute to SNAR, albeit to a lower extent.
Paper: Neuronal Activity Reporters as Drug Screening Platforms. Igal Sterin, et al. Micromachines (Basel). 2022 Sep;13(9):1500. PMC9504476, F2
Pathway figure: Neuronal Activity Reporters as Drug Screening Platforms
